YNL115C (SGD:S000005059)
GO-CAM causal activity model. Organism: Saccharomyces cerevisiae S288C.

Annotated activities:
- YNL115C has no recorded molecular function [no data found: GO_REF:0000015]
- YNL115C has no recorded biological process [no data found: GO_REF:0000015]
Other statements:
- YNL115C (located in fungal-type vacuole membrane) [high throughput direct assay: PMID 26928762]
- YNL115C (located in fungal-type vacuole) [high throughput direct assay: PMID 14562095]